MNXR152608: 3-Hydroxyacyl ACP:CoA Transacylase

Reaction: (R)-3-hydroxy-cis-dodec-5-enoyl-[acyl-carrier protein] (MNXM5389) + CoA (MNXM727276) = (R)-Hydroxydodecanoyl-5-en-CoA (MNXM6020) + ACP (MNXM740696)
Not balanced or not checked.
Compounds:
- (R)-3-hydroxy-cis-dodec-5-enoyl-[acyl-carrier protein] (MNXM5389; biggM:3hcddec5eACP), C23H41N2O9PS*, charge -1, SMILES [*]OP(=O)([O-])OCC(C)(C)C(O)C(=O)NCCC(=O)NCCSC(=O)CC(O)CC=CCCCCCC
- CoA (MNXM727276; chebi:57287), C21H32N7O16P3S, charge -4, SMILES CC(C)(COP(=O)([O-])OP(=O)([O-])OC[C@H]1O[C@@H](N2C=NC3=C2N=CN=C3N)[C@H](O)[C@@H]1OP(=O)([O-])[O-])[C@@H](O)C(=O)NCCC(=O)NCCS
- (R)-Hydroxydodecanoyl-5-en-CoA (MNXM6020; biggM:R_3hcddec5ecoa)
- ACP (MNXM740696; seedM:cpd11493)

The same reaction in each source database:
- ModelSEED rxn12754 (3-Hydroxyacyl ACP:CoA Transacylase; 3HAACOAT121): CoA + H+ + (R)-3-hydroxy-cis-dodec-5-enoyl-[acyl-carrier protein] = ACP + (R)-Hydroxydodecanoyl-5-en-CoA
